Equation: adenosine(37) in tRNA + 2 reduced [2Fe-2S]-[ferredoxin] + 2 S-adenosyl-L-methionine = 2-methyladenosine(37) in tRNA + 5'-deoxyadenosine + L-methionine + 2 oxidized [2Fe-2S]-[ferredoxin] + S-adenosyl-L-homocysteine
Participants:
- adenosine(37) in tRNA: GENERIC:10162; reactive part AMP residue (CHEBI:74411, position 37)
- 2 x reduced [2Fe-2S]-[ferredoxin]: GENERIC:10001; reactive part [2Fe-2S](1+) (CHEBI:33738)
- 2 x S-adenosyl-L-methionine [S-adenosyl-L-methionine zwitterion]: CHEBI:59789; formula C15H23N6O5S, charge 1; SMILES C[S+](CC[C@H]([NH3+])C(=O)[O-])C[C@H]1O[C@@H](n2cnc3c(N)ncnc32)[C@H](O)[C@@H]1O
- 2-methyladenosine(37) in tRNA: GENERIC:10485; reactive part 2-methyladenosine 5'-phosphate residue (CHEBI:74497, position 37)
- 5'-deoxyadenosine: CHEBI:17319; formula C10H13N5O3, charge 0; SMILES C[C@H]1O[C@@H](n2cnc3c(N)ncnc32)[C@H](O)[C@@H]1O
- L-methionine [L-methionine zwitterion]: CHEBI:57844; formula C5H11NO2S, charge 0; SMILES CSCC[C@H]([NH3+])C(=O)[O-]
- S-adenosyl-L-homocysteine [S-adenosyl-L-homocysteine zwitterion]: CHEBI:57856; formula C14H20N6O5S, charge 0; SMILES Nc1ncnc2c1ncn2[C@@H]1O[C@H](CSCC[C@H]([NH3+])C(=O)[O-])[C@@H](O)[C@H]1O
- 2 x oxidized [2Fe-2S]-[ferredoxin]: GENERIC:10000; reactive part [2Fe-2S](2+) (CHEBI:33737)
Reaction SMILES (left to right): *O[C@H]1[C@@H](O)[C@H](N2C=NC3=C2N=CN=C3N)O[C@@H]1COP(*)(=O)[O-].S1[Fe]S[Fe+]1.S1[Fe]S[Fe+]1.C[S+](CC[C@H]([NH3+])C(=O)[O-])C[C@H]1O[C@@H](N2C=NC3=C2N=CN=C3N)[C@H](O)[C@@H]1O.C[S+](CC[C@H]([NH3+])C(=O)[O-])C[C@H]1O[C@@H](N2C=NC3=C2N=CN=C3N)[C@H](O)[C@@H]1O>>*O[C@H]1[C@@H](O)[C@H](N2C=NC3=C2N=C(C)N=C3N)O[C@@H]1COP(*)(=O)[O-].C[C@H]1O[C@@H](N2C=NC3=C(N)N=CN=C32)[C@H](O)[C@@H]1O.CSCC[C@H]([NH3+])C(=O)[O-].S1[Fe+]S[Fe+]1.S1[Fe+]S[Fe+]1.NC1=NC=NC2=C1N=CN2[C@@H]1O[C@H](CSCC[C@H]([NH3+])C(=O)[O-])[C@@H](O)[C@H]1O
Status: approved, chemically balanced.

Enzymes curated in Swiss-Prot (637 proteins, 633 organisms):
- Escherichia coli (strain K12): rlmN (P36979; experimental; PMID:18025251, PMID:21415317, PMID:22891362, PMID:24806349)
- Staphylococcus aureus (strain Newman): rlmN (A6QGB8; experimental; PMID:18025251)
- Acaryochloris marina (strain MBIC 11017): rlmN (B0C9F4; by sequence model)
- Acetivibrio thermocellus (strain ATCC 27405 / DSM 1237 / JCM 9322 / NBRC 103400 / NCIMB 10682 / NRRL B-4536 / VPI 7372) (Clostridium thermocellum): rlmN (A3DCX9; by sequence model)
- Acholeplasma laidlawii (strain PG-8A): rlmN (A9NEU7; by sequence model)
- Acidiphilium cryptum (strain JF-5): rlmN (A5G209; by sequence model)
- Acidothermus cellulolyticus (strain ATCC 43068 / DSM 8971 / 11B): rlmN (A0LV48; by sequence model)
- Acidovorax sp. (strain JS42): rlmN (A1W574; by sequence model)
- Acinetobacter baumannii (strain AB0057): rlmN (B7I5G4; by sequence model)
- Acinetobacter baumannii (strain AB307-0294): rlmN (B7H072; by sequence model)
- Acinetobacter baumannii (strain ACICU): rlmN (B2I3E2; by sequence model)
- Acinetobacter baumannii (strain ATCC 17978 / DSM 105126 / CIP 53.77 / LMG 1025 / NCDC KC755 / 5377): rlmN (A3M208; by sequence model)
- Acinetobacter baumannii (strain AYE): rlmN (B0V4U0; by sequence model)
- Acinetobacter baumannii (strain SDF): rlmN (B0VKS2; by sequence model)
- Acinetobacter baylyi (strain ATCC 33305 / BD413 / ADP1): rlmN (Q6FEM6; by sequence model)
- Actinobacillus pleuropneumoniae serotype 3 (strain JL03): rlmN (B0BQK6; by sequence model)
- Actinobacillus pleuropneumoniae serotype 5b (strain L20): rlmN (A3N1S4; by sequence model)
- Actinobacillus succinogenes (strain ATCC 55618 / DSM 22257 / CCUG 43843 / 130Z): rlmN (A6VQX9; by sequence model)
- Aeromonas hydrophila subsp. hydrophila (strain ATCC 7966 / DSM 30187 / BCRC 13018 / CCUG 14551 / JCM 1027 / KCTC 2358 / NCIMB 9240 / NCTC 8049): rlmN (A0KJ41; by sequence model)
- Aeromonas salmonicida (strain A449): rlmN (A4SP04; by sequence model)
- Agrobacterium fabrum (strain C58 / ATCC 33970) (Agrobacterium tumefaciens (strain C58)): rlmN (Q7CWI1; by sequence model)
- Akkermansia muciniphila (strain ATCC BAA-835 / DSM 22959 / JCM 33894 / BCRC 81048 / CCUG 64013 / CIP 107961 / Muc): rlmN (B2UNF2; by sequence model)
- Albidiferax ferrireducens (strain ATCC BAA-621 / DSM 15236 / T118) (Rhodoferax ferrireducens): rlmN (Q21W25; by sequence model)
- Alcanivorax borkumensis (strain ATCC 700651 / DSM 11573 / NCIMB 13689 / SK2): rlmN (Q0VND7; by sequence model)
- Aliarcobacter butzleri (strain RM4018) (Arcobacter butzleri): rlmN (A8EQW8; by sequence model)
- Aliivibrio fischeri (strain ATCC 700601 / ES114) (Vibrio fischeri): rlmN (Q5E775; by sequence model)
- Aliivibrio fischeri (strain MJ11) (Vibrio fischeri): rlmN (B5FAW9; by sequence model)
- Aliivibrio salmonicida (strain LFI1238) (Vibrio salmonicida (strain LFI1238)): rlmN (B6EGY4; by sequence model)
- Alkalilimnicola ehrlichii (strain ATCC BAA-1101 / DSM 17681 / MLHE-1): rlmN (Q0A989; by sequence model)
- Alkaliphilus metalliredigens (strain QYMF): rlmN (A6TRW3; by sequence model)
- Alkaliphilus oremlandii (strain OhILAs) (Clostridium oremlandii (strain OhILAs)): rlmN (A8MH89; by sequence model)
- Anaeromyxobacter dehalogenans (strain 2CP-C): rlmN (Q2IIC5; by sequence model)
- Anaeromyxobacter sp. (strain Fw109-5): rlmN (A7HCD6; by sequence model)
- Aquifex aeolicus (strain VF5): rlmN (O66732; by sequence model)
- Aromatoleum aromaticum (strain DSM 19018 / LMG 30748 / EbN1) (Azoarcus sp. (strain EbN1)): rlmN (Q5P7B0; by sequence model)
- Azoarcus olearius: rlmN (A1K3Y6; by sequence model)
- Azorhizobium caulinodans (strain ATCC 43989 / DSM 5975 / JCM 20966 / LMG 6465 / NBRC 14845 / NCIMB 13405 / ORS 571): rlmN (A8IQ73; by sequence model)
- Bacillus anthracis: rlmN (Q81WH4; by sequence model)
- Bacillus anthracis (strain A0248): rlmN (C3P635; by sequence model)
- Bacillus anthracis (strain CDC 684 / NRRL 3495): rlmN (C3L763; by sequence model)
- Bacillus cereus (strain 03BB102): rlmN (C1EP88; by sequence model)
- Bacillus cereus (strain AH187): rlmN (B7HLJ7; by sequence model)
- Bacillus cereus (strain AH820): rlmN (B7JJV1; by sequence model)
- Bacillus cereus (strain ATCC 10987 / NRS 248): rlmN (Q732K6; by sequence model)
- Bacillus cereus (strain ATCC 14579 / DSM 31 / CCUG 7414 / JCM 2152 / NBRC 15305 / NCIMB 9373 / NCTC 2599 / NRRL B-3711): rlmN (Q819U3; by sequence model)
- Bacillus cereus (strain B4264): rlmN (B7HDY7; by sequence model)
- Bacillus cereus (strain G9842): rlmN (B7IUM3; by sequence model)
- Bacillus cereus (strain Q1): rlmN (B9IVF3; by sequence model)
- Bacillus cereus (strain ZK / E33L): rlmN (Q636G2; by sequence model)
- Bacillus cytotoxicus (strain DSM 22905 / CIP 110041 / 391-98 / NVH 391-98): rlmN (A7GRJ4; by sequence model)
- Bacillus licheniformis (strain ATCC 14580 / DSM 13 / JCM 2505 / CCUG 7422 / NBRC 12200 / NCIMB 9375 / NCTC 10341 / NRRL NRS-1264 / Gibson 46): rlmN (Q65JS3; by sequence model)
- Bacillus mycoides (strain KBAB4) (Bacillus weihenstephanensis): rlmN (A9VTA2; by sequence model)
- Bacillus pumilus (strain SAFR-032): rlmN (A8FD40; by sequence model)
- Bacillus subtilis (strain 168): rlmN (O34617; by sequence model)
- Bacillus thuringiensis (strain Al Hakam): rlmN (A0RHN7; by sequence model)
- Bacillus thuringiensis subsp. konkukian (strain 97-27): rlmN (Q6HEV1; by sequence model)
- Bacillus velezensis (strain DSM 23117 / BGSC 10A6 / LMG 26770 / FZB42) (Bacillus amyloliquefaciens subsp. plantarum): rlmN (A7Z4J5; by sequence model)
- Bacteroides fragilis (strain ATCC 25285 / DSM 2151 / CCUG 4856 / JCM 11019 / LMG 10263 / NCTC 9343 / Onslow / VPI 2553 / EN-2): rlmN (Q5LGK5; by sequence model)
- Bacteroides fragilis (strain YCH46): rlmN (Q64XE8; by sequence model)
- Bacteroides thetaiotaomicron (strain ATCC 29148 / DSM 2079 / JCM 5827 / CCUG 10774 / NCTC 10582 / VPI-5482 / E50): rlmN (Q89ZK5; by sequence model)
- Bartonella bacilliformis (strain ATCC 35685 / KC583 / Herrer 020/F12,63): rlmN (A1UUF7; by sequence model)
- Bartonella henselae (strain ATCC 49882 / DSM 28221 / CCUG 30454 / Houston 1) (Rochalimaea henselae): rlmN (Q6G592; by sequence model)
- Bartonella quintana (strain Toulouse) (Rochalimaea quintana): rlmN (Q6G1C0; by sequence model)
- Bartonella tribocorum (strain DSM 28219 / CCUG 45778 / CIP 105476 / IBS 506): rlmN (A9IL44; by sequence model)
- Bdellovibrio bacteriovorus (strain ATCC 15356 / DSM 50701 / NCIMB 9529 / HD100): rlmN (Q6MPV7; by sequence model)
- Beijerinckia indica subsp. indica (strain ATCC 9039 / DSM 1715 / NCIMB 8712): rlmN (B2IGZ5; by sequence model)
- Bifidobacterium adolescentis (strain ATCC 15703 / DSM 20083 / NCTC 11814 / E194a): rlmN (A1A1I4; by sequence model)
- Bifidobacterium longum (strain NCC 2705): rlmN (Q8G481; by sequence model)
- Blochmanniella pennsylvanica (strain BPEN): rlmN (Q492D9; by sequence model)
- Bordetella avium (strain 197N): rlmN (Q2KY87; by sequence model)
- Bordetella bronchiseptica (strain ATCC BAA-588 / NCTC 13252 / RB50) (Alcaligenes bronchisepticus): rlmN (Q7WHM8; by sequence model)
- Bordetella parapertussis (strain 12822 / ATCC BAA-587 / NCTC 13253): rlmN (Q7W6P5; by sequence model)
- Bordetella pertussis (strain Tohama I / ATCC BAA-589 / NCTC 13251): rlmN (Q7VWK8; by sequence model)
- Bordetella petrii (strain ATCC BAA-461 / DSM 12804 / CCUG 43448 / CIP 107267 / Se-1111R): rlmN (A9IK57; by sequence model)
- Bradyrhizobium diazoefficiens (strain JCM 10833 / BCRC 13528 / IAM 13628 / NBRC 14792 / USDA 110): rlmN (Q89X03; by sequence model)
- Bradyrhizobium sp. (strain BTAi1 / ATCC BAA-1182): rlmN (A5E8P3; by sequence model)
- Bradyrhizobium sp. (strain ORS 278): rlmN (A4YJY2; by sequence model)
- Brucella abortus (strain 2308): rlmN (Q2YNV3; by sequence model)
- Brucella abortus (strain S19): rlmN (B2S7X6; by sequence model)
- Brucella abortus biovar 1 (strain 9-941): rlmN (Q57FT9; by sequence model)
- Brucella anthropi (strain ATCC 49188 / DSM 6882 / CCUG 24695 / JCM 21032 / LMG 3331 / NBRC 15819 / NCTC 12168 / Alc 37) (Ochrobactrum anthropi): rlmN (A6WV17; by sequence model)
- Brucella canis (strain ATCC 23365 / NCTC 10854 / RM-666): rlmN (A9M6S9; by sequence model)
- Brucella melitensis biotype 1 (strain ATCC 23456 / CCUG 17765 / NCTC 10094 / 16M): rlmN (Q8YEL1; by sequence model)
- Brucella melitensis biotype 2 (strain ATCC 23457): rlmN (C0RGD9; by sequence model)
- Brucella ovis (strain ATCC 25840 / 63/290 / NCTC 10512): rlmN (A5VN22; by sequence model)
- Brucella suis (strain ATCC 23445 / NCTC 10510): rlmN (B0CII9; by sequence model)
- Brucella suis biovar 1 (strain 1330): rlmN (Q8G374; by sequence model)
- Buchnera aphidicola subsp. Acyrthosiphon pisum (strain APS) (Acyrthosiphon pisum symbiotic bacterium): rlmN (P57373; by sequence model)
- Buchnera aphidicola subsp. Baizongia pistaciae (strain Bp): rlmN (Q89AK8; by sequence model)
- Buchnera aphidicola subsp. Cinara cedri (strain Cc): rlmN (Q057Q1; by sequence model)
- Buchnera aphidicola subsp. Schizaphis graminum (strain Sg): rlmN (Q8K9P5; by sequence model)
- Burkholderia ambifaria (strain ATCC BAA-244 / DSM 16087 / CCUG 44356 / LMG 19182 / AMMD) (Burkholderia cepacia (strain AMMD)): rlmN (Q0BEW5; by sequence model)
- Burkholderia ambifaria (strain MC40-6): rlmN (B1YR46; by sequence model)
- Burkholderia cenocepacia (strain ATCC BAA-245 / DSM 16553 / LMG 16656 / NCTC 13227 / J2315 / CF5610) (Burkholderia cepacia (strain J2315)): rlmN (B4EAX1; by sequence model)
- Burkholderia cenocepacia (strain HI2424): rlmN (A0K7T8; by sequence model)
- Burkholderia lata (strain ATCC 17760 / DSM 23089 / LMG 22485 / NCIMB 9086 / R18194 / 383): rlmN (Q39FQ7; by sequence model)
- Burkholderia mallei (strain ATCC 23344): rlmN (Q62JW2; by sequence model)
- Burkholderia mallei (strain NCTC 10229): rlmN (A2S2A0; by sequence model)
- Burkholderia mallei (strain NCTC 10247): rlmN (A3MK77; by sequence model)
- Burkholderia mallei (strain SAVP1): rlmN (A1V4K3; by sequence model)
- Burkholderia orbicola (strain AU 1054): rlmN (Q1BGX6; by sequence model)
- Burkholderia orbicola (strain MC0-3): rlmN (B1JT94; by sequence model)
- Burkholderia pseudomallei (strain 1106a): rlmN (A3NVX3; by sequence model)
- Burkholderia pseudomallei (strain 1710b): rlmN (Q3JRQ1; by sequence model)
- Burkholderia pseudomallei (strain 668): rlmN (A3NA56; by sequence model)
- Burkholderia pseudomallei (strain K96243): rlmN (Q63UT5; by sequence model)
- Burkholderia thailandensis (strain ATCC 700388 / DSM 13276 / CCUG 48851 / CIP 106301 / E264): rlmN (Q2SWE6; by sequence model)
- Burkholderia vietnamiensis (strain G4 / LMG 22486) (Burkholderia cepacia (strain R1808)): rlmN (A4JEP2; by sequence model)
- Caldanaerobacter subterraneus subsp. tengcongensis (strain DSM 15242 / JCM 11007 / NBRC 100824 / MB4) (Thermoanaerobacter tengcongensis): rlmN (Q8R9T4; by sequence model)
- Caldicellulosiruptor saccharolyticus (strain ATCC 43494 / DSM 8903 / Tp8T 6331): rlmN (A4XL78; by sequence model)
- Campylobacter concisus (strain 13826): rlmN (A7ZGB0; by sequence model)
- Campylobacter curvus (strain 525.92): rlmN (A7GVW3; by sequence model)
- Campylobacter fetus subsp. fetus (strain 82-40): rlmN (A0RRU0; by sequence model)
- Campylobacter hominis (strain ATCC BAA-381 / DSM 21671 / CCUG 45161 / LMG 19568 / NCTC 13146 / CH001A): rlmN (A7I414; by sequence model)
- Campylobacter jejuni (strain RM1221): rlmN (Q5HS83; by sequence model)
- Campylobacter jejuni subsp. doylei (strain ATCC BAA-1458 / RM4099 / 269.97): rlmN (A7H662; by sequence model)
- Campylobacter jejuni subsp. jejuni serotype O:2 (strain ATCC 700819 / NCTC 11168): rlmN (Q0P7R8; by sequence model)
- Campylobacter jejuni subsp. jejuni serotype O:23/36 (strain 81-176): rlmN (A1W1W6; by sequence model)
- Campylobacter jejuni subsp. jejuni serotype O:6 (strain 81116 / NCTC 11828): rlmN (A8FP27; by sequence model)
- Campylobacter lari (strain RM2100 / D67 / ATCC BAA-1060): rlmN (B9KEA4; by sequence model)
- Carboxydothermus hydrogenoformans (strain ATCC BAA-161 / DSM 6008 / Z-2901): rlmN (Q3AC22; by sequence model)
- Caulobacter sp. (strain K31): rlmN (B0T387; by sequence model)
- Caulobacter vibrioides (strain ATCC 19089 / CIP 103742 / CB 15) (Caulobacter crescentus): rlmN (Q9ABT6; by sequence model)
- Caulobacter vibrioides (strain NA1000 / CB15N) (Caulobacter crescentus): rlmN (B8GXM4; by sequence model)
- Cereibacter sphaeroides (strain ATCC 17023 / DSM 158 / JCM 6121 / CCUG 31486 / LMG 2827 / NBRC 12203 / NCIMB 8253 / ATH 2.4.1.) (Rhodobacter sphaeroides): rlmN (Q3IY22; by sequence model)
- Cereibacter sphaeroides (strain ATCC 17025 / ATH 2.4.3) (Rhodobacter sphaeroides): rlmN (A4WNI9; by sequence model)
- Cereibacter sphaeroides (strain ATCC 17029 / ATH 2.4.9) (Rhodobacter sphaeroides): rlmN (A3PFQ4; by sequence model)
- Cereibacter sphaeroides (strain KD131 / KCTC 12085) (Rhodobacter sphaeroides): rlmN (B9KQP1; by sequence model)
- Chelativorans sp. (strain BNC1): rlmN (Q11EE0; by sequence model)
- Chlorobaculum tepidum (strain ATCC 49652 / DSM 12025 / NBRC 103806 / TLS) (Chlorobium tepidum): rlmN (Q8KD71; by sequence model)
- Chlorobium chlorochromatii (strain CaD3): rlmN (Q3ASD4; by sequence model)
- Chlorobium limicola (strain DSM 245 / NBRC 103803 / 6330): rlmN (B3ED49; by sequence model)
- Chlorobium luteolum (strain DSM 273 / BCRC 81028 / 2530) (Pelodictyon luteolum): rlmN (Q3B4B8; by sequence model)
- Chlorobium phaeobacteroides (strain BS1): rlmN (B3EJF5; by sequence model)
- Chlorobium phaeobacteroides (strain DSM 266 / SMG 266 / 2430): rlmN (A1BGN4; by sequence model)
- Chlorobium phaeovibrioides (strain DSM 265 / 1930) (Prosthecochloris vibrioformis (strain DSM 265)): rlmN (A4SEQ5; by sequence model)
- Chloroflexus aurantiacus (strain ATCC 29366 / DSM 635 / J-10-fl): rlmN (A9WFY6; by sequence model)
- Chloroherpeton thalassium (strain ATCC 35110 / GB-78): rlmN (B3QS43; by sequence model)
- Christiangramia forsetii (strain DSM 17595 / CGMCC 1.15422 / KT0803) (Gramella forsetii): rlmN (A0LY94; by sequence model)
- Chromobacterium violaceum (strain ATCC 12472 / DSM 30191 / JCM 1249 / CCUG 213 / NBRC 12614 / NCIMB 9131 / NCTC 9757 / MK): rlmN (Q7NS85; by sequence model)
- Chromohalobacter israelensis (strain ATCC BAA-138 / DSM 3043 / CIP 106854 / NCIMB 13768 / 1H11) (Chromohalobacter salexigens): rlmN (Q1QTL1; by sequence model)
- Citrobacter koseri (strain ATCC BAA-895 / CDC 4225-83 / SGSC4696): rlmN (A8AD69; by sequence model)
- Clostridioides difficile (strain 630) (Peptoclostridium difficile): rlmN (Q182S0; by sequence model)
- Clostridium acetobutylicum (strain ATCC 824 / DSM 792 / JCM 1419 / IAM 19013 / LMG 5710 / NBRC 13948 / NRRL B-527 / VKM B-1787 / 2291 / W): rlmN (Q97IC4; by sequence model)
- Clostridium beijerinckii (strain ATCC 51743 / NCIMB 8052) (Clostridium acetobutylicum): rlmN (A6LSK1; by sequence model)
- Clostridium botulinum (strain ATCC 19397 / Type A): rlmN (A7FW72; by sequence model)
- Clostridium botulinum (strain Alaska E43 / Type E3): rlmN (B2V4B5; by sequence model)
- Clostridium botulinum (strain Eklund 17B / Type B): rlmN (B2THS9; by sequence model)
- Clostridium botulinum (strain Hall / ATCC 3502 / NCTC 13319 / Type A): rlmN (A5I4T4; by sequence model)
- Clostridium botulinum (strain Langeland / NCTC 10281 / Type F): rlmN (A7GG92; by sequence model)
- Clostridium botulinum (strain Loch Maree / Type A3): rlmN (B1KX56; by sequence model)
- Clostridium botulinum (strain Okra / Type B1): rlmN (B1IIL7; by sequence model)
- Clostridium novyi (strain NT): rlmN (A0Q112; by sequence model)
- Clostridium perfringens (strain 13 / Type A): rlmN (Q8XJL6; by sequence model)
- Clostridium perfringens (strain ATCC 13124 / DSM 756 / JCM 1290 / NCIMB 6125 / NCTC 8237 / Type A): rlmN (Q0TPL4; by sequence model)
- Clostridium perfringens (strain SM101 / Type A): rlmN (Q0SS81; by sequence model)
- Clostridium tetani (strain Massachusetts / E88): rlmN (Q895P8; by sequence model)
- Colwellia psychrerythraea (strain 34H / ATCC BAA-681) (Vibrio psychroerythus): rlmN (Q47WB7; by sequence model)
- Corynebacterium diphtheriae (strain ATCC 700971 / NCTC 13129 / Biotype gravis): rlmN (Q6NGK9; by sequence model)
- Corynebacterium efficiens (strain DSM 44549 / YS-314 / AJ 12310 / JCM 11189 / NBRC 100395): rlmN (Q8FP78; by sequence model)
- Corynebacterium glutamicum (strain ATCC 13032 / DSM 20300 / JCM 1318 / BCRC 11384 / CCUG 27702 / LMG 3730 / NBRC 12168 / NCIMB 10025 / NRRL B-2784 / 534): rlmN (Q8NP06; by sequence model)
- Corynebacterium glutamicum (strain R): rlmN (A4QF26; by sequence model)
- Corynebacterium jeikeium (strain K411): rlmN (Q4JV24; by sequence model)
- Coxiella burnetii (strain CbuG_Q212) (Coxiella burnetii (strain Q212)): rlmN (B6IZM7; by sequence model)
- Coxiella burnetii (strain CbuK_Q154) (Coxiella burnetii (strain Q154)): rlmN (B6J7Q9; by sequence model)
- Coxiella burnetii (strain Dugway 5J108-111): rlmN (A9KFV0; by sequence model)
- Coxiella burnetii (strain RSA 331 / Henzerling II): rlmN (A9NDW2; by sequence model)
- Coxiella burnetii (strain RSA 493 / Nine Mile phase I): rlmN (Q83C77; by sequence model)
- Crocosphaera subtropica (strain ATCC 51142 / BH68) (Cyanothece sp. (strain ATCC 51142)): rlmN (B1WU13; by sequence model)
- Cronobacter sakazakii (strain ATCC BAA-894) (Enterobacter sakazakii): rlmN (A7MGV3; by sequence model)
- Cupriavidus metallidurans (strain ATCC 43123 / DSM 2839 / NBRC 102507 / CH34) (Ralstonia metallidurans): rlmN (Q1LLI8; by sequence model)
- Cupriavidus necator (strain ATCC 17699 / DSM 428 / KCTC 22496 / NCIMB 10442 / H16 / Stanier 337) (Ralstonia eutropha): rlmN (Q0K959; by sequence model)
- Cupriavidus pinatubonensis (strain JMP 134 / LMG 1197) (Cupriavidus necator (strain JMP 134)): rlmN (Q46ZI0; by sequence model)
- Cutibacterium acnes (strain DSM 16379 / KPA171202) (Propionibacterium acnes): rlmN (Q6A7K4; by sequence model)
- Cytophaga hutchinsonii (strain ATCC 33406 / DSM 1761 / CIP 103989 / NBRC 15051 / NCIMB 9469 / D465): rlmN (Q11QF0; by sequence model)
- Dechloromonas aromatica (strain RCB): rlmN (Q47BR3; by sequence model)
- Deinococcus deserti (strain DSM 17065 / CIP 109153 / LMG 22923 / VCD115): rlmN (C1CVX7; by sequence model)
- Deinococcus geothermalis (strain DSM 11300 / CIP 105573 / AG-3a): rlmN (Q1J0P9; by sequence model)
- Deinococcus radiodurans (strain ATCC 13939 / DSM 20539 / JCM 16871 / CCUG 27074 / LMG 4051 / NBRC 15346 / NCIMB 9279 / VKM B-1422 / R1): rlmN (Q9RVT6; by sequence model)
- Delftia acidovorans (strain DSM 14801 / SPH-1): rlmN (A9BMV6; by sequence model)
- Desulfitobacterium hafniense (strain DSM 10664 / DCB-2): rlmN (B8FS78; by sequence model)
- Desulfitobacterium hafniense (strain Y51): rlmN (Q24U12; by sequence model)
- Desulforamulus reducens (strain ATCC BAA-1160 / DSM 100696 / MI-1) (Desulfotomaculum reducens): rlmN (A4J582; by sequence model)
- Desulforudis audaxviator (strain MP104C): rlmN (B1I501; by sequence model)
- Desulfosudis oleivorans (strain DSM 6200 / JCM 39069 / Hxd3) (Desulfococcus oleovorans): rlmN (A8ZV25; by sequence model)
- Desulfotalea psychrophila (strain LSv54 / DSM 12343): rlmN (Q6ALW1; by sequence model)
- Dichelobacter nodosus (strain VCS1703A): rlmN (A5EVN1; by sequence model)
- Dictyoglomus thermophilum (strain ATCC 35947 / DSM 3960 / H-6-12): rlmN (B5YF42; by sequence model)
- Dictyoglomus turgidum (strain DSM 6724 / Z-1310): rlmN (B8E0X3; by sequence model)
- Dinoroseobacter shibae (strain DSM 16493 / NCIMB 14021 / DFL 12): rlmN (A8LNF0; by sequence model)
- Ectopseudomonas mendocina (strain ymp) (Pseudomonas mendocina): rlmN (A4XY35; by sequence model)
- Edwardsiella ictaluri (strain 93-146): rlmN (C5BET4; by sequence model)
- Endomicrobium trichonymphae: rlmN (B1H070; by sequence model)
- Enterobacter sp. (strain 638): rlmN (A4WD95; by sequence model)
- Enterococcus faecalis (strain ATCC 700802 / V583): rlmN (Q833B6; by sequence model)
- Erwinia tasmaniensis (strain DSM 17950 / CFBP 7177 / CIP 109463 / NCPPB 4357 / Et1/99): rlmN (B2VE98; by sequence model)
- Erythrobacter litoralis (strain HTCC2594): rlmN (Q2N9J2; by sequence model)
- Escherichia coli (strain 55989 / EAEC): rlmN (B7LDA9; by sequence model)
- Escherichia coli (strain ATCC 8739 / DSM 1576 / NBRC 3972 / NCIMB 8545 / WDCM 00012 / Crooks): rlmN (B1IWE4; by sequence model)
- Escherichia coli (strain K12 / DH10B): rlmN (B1XAZ2; by sequence model)
- Escherichia coli (strain K12 / MC4100 / BW2952): rlmN (C4ZX92; by sequence model)
- Escherichia coli (strain SE11): rlmN (B6I589; by sequence model)
- Escherichia coli (strain SMS-3-5 / SECEC): rlmN (B1LNH2; by sequence model)
- Escherichia coli (strain UTI89 / UPEC): rlmN (Q1R8L6; by sequence model)
- Escherichia coli O127:H6 (strain E2348/69 / EPEC): rlmN (B7UGW3; by sequence model)
- Escherichia coli O139:H28 (strain E24377A / ETEC): rlmN (A7ZPW0; by sequence model)
- Escherichia coli O157:H7: rlmN (Q8XAA4; by sequence model)
- Escherichia coli O157:H7 (strain EC4115 / EHEC): rlmN (B5Z0Y6; by sequence model)
- Escherichia coli O17:K52:H18 (strain UMN026 / ExPEC): rlmN (B7N6A5; by sequence model)
- Escherichia coli O1:K1 / APEC: rlmN (A1AE55; by sequence model)
- Escherichia coli O45:K1 (strain S88 / ExPEC): rlmN (B7MI02; by sequence model)
- Escherichia coli O6:H1 (strain CFT073 / ATCC 700928 / UPEC): rlmN (Q8FF55; by sequence model)
- Escherichia coli O6:K15:H31 (strain 536 / UPEC): rlmN (Q0TEW8; by sequence model)
- Escherichia coli O7:K1 (strain IAI39 / ExPEC): rlmN (B7NRG7; by sequence model)
- Escherichia coli O8 (strain IAI1): rlmN (B7M7M1; by sequence model)
- Escherichia coli O81 (strain ED1a): rlmN (B7N304; by sequence model)
- Escherichia coli O9:H4 (strain HS): rlmN (A8A323; by sequence model)
- Escherichia fergusonii (strain ATCC 35469 / DSM 13698 / CCUG 18766 / IAM 14443 / JCM 21226 / LMG 7866 / NBRC 102419 / NCTC 12128 / CDC 0568-73): rlmN (B7LKC1; by sequence model)
- Exiguobacterium artemiae (strain DSM 17290 / CCUG 55495 / CIP 109462 / JCM 13490 / 255-15) (Exiguobacterium sibiricum): rlmN (B1YG36; by sequence model)
- Fervidobacterium nodosum (strain ATCC 35602 / DSM 5306 / Rt17-B1): rlmN (A7HNQ1; by sequence model)
- Finegoldia magna (strain ATCC 29328 / DSM 20472 / WAL 2508) (Peptostreptococcus magnus): rlmN (B0S143; by sequence model)
- Flavobacterium johnsoniae (strain ATCC 17061 / DSM 2064 / JCM 8514 / BCRC 14874 / CCUG 350202 / NBRC 14942 / NCIMB 11054 / UW101) (Cytophaga johnsonae): rlmN (A5FJ06; by sequence model)
- Flavobacterium psychrophilum (strain ATCC 49511 / DSM 21280 / CIP 103535 / JIP02/86): rlmN (A6H1B8; by sequence model)
- Francisella philomiragia subsp. philomiragia (strain ATCC 25017 / CCUG 19701 / FSC 153 / O#319-036): rlmN (B0U083; by sequence model)
- Francisella tularensis subsp. holarctica (strain FTNF002-00 / FTA): rlmN (A7NC58; by sequence model)
- Francisella tularensis subsp. holarctica (strain LVS): rlmN (Q2A3H3; by sequence model)
- Francisella tularensis subsp. holarctica (strain OSU18): rlmN (Q0BLY6; by sequence model)
- Francisella tularensis subsp. mediasiatica (strain FSC147): rlmN (B2SGH6; by sequence model)
- Francisella tularensis subsp. novicida (strain ATCC 15482 / CCUG 33449 / U112): rlmN (A0Q6H0; by sequence model)
- Francisella tularensis subsp. tularensis (strain FSC 198): rlmN (Q14HF5; by sequence model)
- Francisella tularensis subsp. tularensis (strain SCHU S4 / Schu 4): rlmN (Q5NG03; by sequence model)
- Francisella tularensis subsp. tularensis (strain WY96-3418): rlmN (A4IY03; by sequence model)
- Frankia alni (strain DSM 45986 / CECT 9034 / ACN14a): rlmN (Q0RDQ8; by sequence model)
- Frankia casuarinae (strain DSM 45818 / CECT 9043 / HFP020203 / CcI3): rlmN (Q2J713; by sequence model)
- Fusobacterium nucleatum subsp. nucleatum (strain ATCC 25586 / DSM 15643 / BCRC 10681 / CIP 101130 / JCM 8532 / KCTC 2640 / LMG 13131 / VPI 4355): rlmN (Q8RFZ9; by sequence model)
- Gemmatimonas aurantiaca (strain DSM 14586 / JCM 11422 / NBRC 100505 / T-27): rlmN (C1A949; by sequence model)
- Geobacillus kaustophilus (strain HTA426): rlmN (Q5L0S1; by sequence model)
- Geobacillus thermodenitrificans (strain NG80-2): rlmN (A4IM49; by sequence model)
- Geobacter metallireducens (strain ATCC 53774 / DSM 7210 / GS-15): rlmN (Q39S71; by sequence model)
- Geobacter sulfurreducens (strain ATCC 51573 / DSM 12127 / PCA): rlmN (Q74E53; by sequence model)
- Geotalea uraniireducens (strain Rf4) (Geobacter uraniireducens): rlmN (A5GEC2; by sequence model)
- Gillisella ampelina (strain ATCC BAA-846 / DSM 112012 / S4) (Agrobacterium vitis): rlmN (B9JU97; by sequence model)
- Gloeobacter violaceus (strain ATCC 29082 / PCC 7421): rlmN (Q7NIV3; by sequence model)
- Gluconobacter oxydans (strain 621H) (Gluconobacter suboxydans): rlmN (Q5FUA9; by sequence model)
- Granulibacter bethesdensis (strain ATCC BAA-1260 / CGDNIH1): rlmN (Q0BV08; by sequence model)
- Haemophilus ducreyi (strain 35000HP / ATCC 700724): rlmN (Q7VNZ4; by sequence model)
- Haemophilus influenzae (strain 86-028NP): rlmN (Q4QNH7; by sequence model)
- Haemophilus influenzae (strain ATCC 51907 / DSM 11121 / KW20 / Rd): rlmN (P44665; by sequence model)
- Haemophilus influenzae (strain PittEE): rlmN (A5UAC2; by sequence model)
- Hahella chejuensis (strain KCTC 2396): rlmN (Q2SDW1; by sequence model)
- Halalkalibacterium halodurans (strain ATCC BAA-125 / DSM 18197 / FERM 7344 / JCM 9153 / C-125) (Bacillus halodurans): rlmN (Q9K9Y8; by sequence model)
- Halorhodospira halophila (strain DSM 244 / SL1) (Ectothiorhodospira halophila (strain DSM 244 / SL1)): rlmN (A1WXZ3; by sequence model)
- Helicobacter acinonychis (strain Sheeba): rlmN (Q17ZF6; by sequence model)
- Helicobacter hepaticus (strain ATCC 51449 / 3B1): rlmN (Q7VGY9; by sequence model)
- Helicobacter pylori (strain ATCC 700392 / 26695) (Campylobacter pylori): rlmN (O25970; by sequence model)
- Helicobacter pylori (strain DSM 105292 / G27): rlmN (B5Z947; by sequence model)
- Helicobacter pylori (strain HPAG1): rlmN (Q1CRK2; by sequence model)
- Helicobacter pylori (strain J99 / ATCC 700824) (Campylobacter pylori J99): rlmN (Q9ZJI4; by sequence model)
- Helicobacter pylori (strain P12): rlmN (B6JNS0; by sequence model)
- Helicobacter pylori (strain Shi470): rlmN (B2UVG6; by sequence model)
- Heliobacterium modesticaldum (strain ATCC 51547 / Ice1): rlmN (B0TGT1; by sequence model)
- Herminiimonas arsenicoxydans: rlmN (A4G4J9; by sequence model)
- Herpetosiphon aurantiacus (strain ATCC 23779 / DSM 785 / 114-95): rlmN (A9AY55; by sequence model)
- Histophilus somni (strain 129Pt) (Haemophilus somnus): rlmN (Q0I3U8; by sequence model)
- Histophilus somni (strain 2336) (Haemophilus somnus): rlmN (B0UWR0; by sequence model)
- Hydrogenovibrio crunogenus (strain DSM 25203 / XCL-2) (Thiomicrospira crunogena): rlmN (Q31I07; by sequence model)
- Hyphomonas neptunium (strain ATCC 15444): rlmN (Q0BWY9; by sequence model)
- Idiomarina loihiensis (strain ATCC BAA-735 / DSM 15497 / L2-TR): rlmN (Q5QYC0; by sequence model)
- Jannaschia sp. (strain CCS1): rlmN (Q28VS6; by sequence model)
- Janthinobacterium sp. (strain Marseille) (Minibacterium massiliensis): rlmN (A6SZX3; by sequence model)
- Kineococcus radiotolerans (strain ATCC BAA-149 / DSM 14245 / SRS30216): rlmN (A6W7W9; by sequence model)
- Klebsiella pneumoniae subsp. pneumoniae (strain ATCC 700721 / MGH 78578): rlmN (A6TCD6; by sequence model)
- Klebsiella variicola (strain 342) (Klebsiella pneumoniae): rlmN (B5XNL2; by sequence model)
- Kocuria rhizophila (strain ATCC 9341 / DSM 348 / NBRC 103217 / DC2201): rlmN (B2GJ15; by sequence model)
- Koribacter versatilis (strain Ellin345): rlmN (Q1IRD1; by sequence model)
- Lachnoclostridium phytofermentans (strain ATCC 700394 / DSM 18823 / ISDg) (Clostridium phytofermentans): rlmN (A9KM95; by sequence model)
- Lachnospira eligens (strain ATCC 27750 / DSM 3376 / VPI C15-48 / C15-B4) (Eubacterium eligens): rlmN (C4Z523; by sequence model)
- Lactococcus lactis subsp. cremoris (strain MG1363): rlmN (A2RHR3; by sequence model)
- Lactococcus lactis subsp. cremoris (strain SK11): rlmN (Q032R6; by sequence model)
- Lactococcus lactis subsp. lactis (strain IL1403) (Streptococcus lactis): rlmN (Q9CJ27; by sequence model)
- Laribacter hongkongensis (strain HLHK9): rlmN (C1DD41; by sequence model)
- Lawsonia intracellularis (strain PHE/MN1-00): rlmN (Q1MQJ3; by sequence model)
- Legionella pneumophila (strain Corby): rlmN (A5IC42; by sequence model)
- Legionella pneumophila (strain Lens): rlmN (Q5WWH4; by sequence model)
- Legionella pneumophila (strain Paris): rlmN (Q5X516; by sequence model)
- Legionella pneumophila subsp. pneumophila (strain Philadelphia 1 / ATCC 33152 / DSM 7513): rlmN (Q5ZV93; by sequence model)
- Leptospira biflexa serovar Patoc (strain Patoc 1 / ATCC 23582 / Paris): rlmN (B0SPQ8; by sequence model)
- Leptospira biflexa serovar Patoc (strain Patoc 1 / Ames): rlmN (B0SGA8; by sequence model)
- Leptospira borgpetersenii serovar Hardjo-bovis (strain JB197): rlmN (Q04UG1; by sequence model)
- Leptospira borgpetersenii serovar Hardjo-bovis (strain L550): rlmN (Q04Z14; by sequence model)
- Leptospira interrogans serogroup Icterohaemorrhagiae serovar Lai (strain 56601): rlmN (Q8F7V1; by sequence model)
- Leptospira interrogans serogroup Icterohaemorrhagiae serovar copenhageni (strain Fiocruz L1-130): rlmN (Q72NP7; by sequence model)
- Leptothrix cholodnii (strain ATCC 51168 / LMG 8142 / SP-6) (Leptothrix discophora (strain SP-6)): rlmN (B1XXL6; by sequence model)
- Listeria innocua serovar 6a (strain ATCC BAA-680 / CLIP 11262): rlmN (Q92EH6; by sequence model)
- Listeria monocytogenes serotype 4a (strain HCC23): rlmN (B8DCJ5; by sequence model)
- Listeria monocytogenes serotype 4b (strain CLIP80459): rlmN (C1KZZ3; by sequence model)
- Listeria monocytogenes serotype 4b (strain F2365): rlmN (Q723G9; by sequence model)
- Listeria monocytogenes serovar 1/2a (strain ATCC BAA-679 / EGD-e): rlmN (Q8Y9P2; by sequence model)
- Listeria welshimeri serovar 6b (strain ATCC 35897 / DSM 20650 / CCUG 15529 / CIP 8149 / NCTC 11857 / SLCC 5334 / V8): rlmN (A0AFT6; by sequence model)
- Lysinibacillus sphaericus (strain C3-41): rlmN (B1HQE6; by sequence model)
- Magnetococcus marinus (strain ATCC BAA-1437 / JCM 17883 / MC-1): rlmN (A0LBZ1; by sequence model)
- Malacoplasma penetrans (strain HF-2) (Mycoplasma penetrans): rlmN (Q8EVK0; by sequence model)
- Mannheimia succiniciproducens (strain KCTC 0769BP / MBEL55E): rlmN (Q65R87; by sequence model)
- Maricaulis maris (strain MCS10) (Caulobacter maris): rlmN (Q0ATR3; by sequence model)
- Marinobacter nauticus (strain ATCC 700491 / DSM 11845 / VT8) (Marinobacter aquaeolei): rlmN (A1TZP7; by sequence model)
- Marinomonas sp. (strain MWYL1): rlmN (A6VV03; by sequence model)
- Mesorhizobium japonicum (strain LMG 29417 / CECT 9101 / MAFF 303099) (Mesorhizobium loti (strain MAFF 303099)): rlmN (Q98E86; by sequence model)
- Methylibium petroleiphilum (strain ATCC BAA-1232 / LMG 22953 / PM1): rlmN (A2SHB8; by sequence model)

Enzyme classification: EC 2.1.1.192, 23S rRNA (adenine(2503)-C(2))-methyltransferase
Gene Ontology function: GO:0002935 tRNA (adenine(37)-C2)-methyltransferase activity
Cross-references: EcoCyc RXN-11586; MetaCyc RXN-11586
Rhea entry RHEA:43332. (part 1 of 2)
